# Oropharyngeal Neoplasms
Organism: Homo sapiens
Source: DisGeNet, disease

Members (4):
- HLA-DQA1, HLA-DQB1, HLA-DRB1, NDRG1